RHEA:68404: (2R,3S)-iso(homo)2citrate + NAD(+) = 2-oxoheptanedioate + CO2 + NADH

Left side:
- (2R,3S)-iso(homo)2citrate [(−)-threo-isodihomocitrate(3−)]: CHEBI:72722; formula C8H9O7, charge -3; SMILES O=C([O-])CCC[C@H](C(=O)[O-])[C@@H](O)C(=O)[O-]
- NAD(+) [NAD(1−)]: CHEBI:57540; formula C21H26N7O14P2, charge -1; SMILES NC(=O)c1ccc[n+]([C@@H]2O[C@H](COP(=O)([O-])OP(=O)([O-])OC[C@H]3O[C@@H](n4cnc5c(N)ncnc54)[C@H](O)[C@@H]3O)[C@@H](O)[C@H]2O)c1
Right side:
- 2-oxoheptanedioate [2-oxopimelate(2−)]: CHEBI:72701; formula C7H8O5, charge -2; SMILES O=C([O-])CCCCC(=O)C(=O)[O-]
- CO2 [carbon dioxide]: CHEBI:16526; formula CO2, charge 0; SMILES O=C=O
- NADH [NADH(2−)]: CHEBI:57945; formula C21H27N7O14P2, charge -2; SMILES NC(=O)C1=CN([C@@H]2O[C@H](COP(=O)([O-])OP(=O)([O-])OC[C@H]3O[C@@H](n4cnc5c(N)ncnc54)[C@H](O)[C@@H]3O)[C@@H](O)[C@H]2O)C=CC1
Reaction SMILES (left to right): O=C([O-])CCC[C@H](C(=O)[O-])[C@@H](O)C(=O)[O-].NC(=O)C1=CC=C[N+]([C@@H]2O[C@H](COP(=O)([O-])OP(=O)([O-])OC[C@H]3O[C@@H](N4C=NC5=C4N=CN=C5N)[C@H](O)[C@@H]3O)[C@@H](O)[C@H]2O)=C1>>O=C([O-])CCCCC(=O)C(=O)[O-].O=C=O.NC(=O)C1=CN([C@@H]2O[C@H](COP(=O)([O-])OP(=O)([O-])OC[C@H]3O[C@@H](N4C=NC5=C4N=CN=C5N)[C@H](O)[C@@H]3O)[C@@H](O)[C@H]2O)C=CC1
Status: approved, chemically balanced.
Cross-references: MetaCyc R214-RXN; KEGG R08214

Enzymes curated in Swiss-Prot (1 proteins, 1 organisms):
- Methanocaldococcus jannaschii (strain ATCC 43067 / DSM 2661 / JAL-1 / JCM 10045 / NBRC 100440) (Methanococcus jannaschii): aksF, Homoisocitrate dehydrogenase (Q58991; physiological direction left-to-right; experimental; PMID:10940051, PMID:18765671)

Literature: PMID:18765671, PMID:10940051
